Organism: Homo sapiens

Ligands in cell-cell communication lists:
1. TSHR (Thyrotropin receptor): listed by Cellinker (via LIANA)

Receptor: SYT1
Protein name: Synaptotagmin-1